Candidate Homo sapiens genes, from OCR of the figure and alias matching: CDK2, E2F1, MSH2, PMAIP1

Caption: Figure 2. Regulation by Bcl-2 homologs of cell cycle entry, MMR, and apoptosis through the pRb/E2F1 pathway. (A) Bcl-2 homologs (Bcl-2 hom) dependent p27 upregulation inhibits Cdk2. Thus, they prevent pRb phosphorylation and the induction E2F-1 cell cycle targets, thereby delaying cell cycle progression. (B) Bcl-2 directly interacts with Cdk2 and inhibits it, causing increased levels of E2F-pRb complexes, and decrease in hMSH2 expression, thereby mediating suppression of MMR activity. (C) Inhibition of Bcl-2/Bcl-xL induces caspase cleavages of pRb that contributes with E2F-1 to enhance the expression of Noxa, an inhbitor of Mcl-1. As a result, inhibition of Mcl-1 is coupled to that of Bcl-2/Bcl-xL, providing a caspase amplificatory loop that enhances apoptosis.
Paper: Protect and serve: Bcl-2 proteins as guardians and rulers of cancer cell survival. Frédérique Braun, et al. Cell Cycle. 2013 Sep 15;12(18):2937-2947. PMC3875667, F2
Pathway figure: Protect and serve: Bcl-2 proteins as guardians and rulers of cancer cell survival
